Data on one enzyme class from the literature (BRENDA)
Reaction: 2-hydroxyethylphosphonate + acceptor = phosphonoacetaldehyde + reduced acceptor

Woodyer, R.D.; Li, G.; Zhao, H.; van der Donk, W.A. New insight into the mechanism of methyl transfer during the biosynthesis of fosfomycin (2007), Chem. Commun. (Camb. ), 4, 359-361.
Organisms: Streptomyces fradiae
Natural substrates and products: phosphonoacetaldehyde + reduced acceptor -> 2-hydroxyethylphosphonate + acceptor (fomC is required for production of fosfomycin)
Function: malfunction (complementation of fomC disrupted mutants with 2-hydroxyethylphosphonate)

Hidaka, T.; Goda, M.; Kuzuyama, T.; Takei, N.; Hidaka, M.; Seto, H. Cloning and nucleotide sequence of fosfomycin biosynthetic genes of Streptomyces wedmorensis (1995), Mol. Gen. Genet., 249, 274-280.
Organisms: Streptomyces wedmorensis, Streptomyces wedmorensis 144-91
Cloning: cloning of the fosfomycin biosynthetic gene cluster [Streptomyces wedmorensis]

Shao, Z.; Blodgett, J.A.V.; Circello, B.T.; Eliot, A.C.; Woodyer, R.; Li, G.; van der Donk, W.A.; Metcalf, W.W.; Zhao, H. Biosynthesis of 2-hydroxyethylphosphonate, an unexpected intermediate common to multiple phosphonate biosynthetic pathways (2008), J. Biol. Chem., 283, 23161-23168.
Organisms: Streptomyces wedmorensis
Substrates and products: 2-hydroxyethylphosphonate + NADP+ <=> phosphonoacetaldehyde + NADPH + H+; no reaction is observed with hydroxymethylphosphonate and 3-hydroxypropylphosphonate
Cofactors: NADPH (FomC is an NADPH-dependent enzyme)
KM: 0.0098 mM for NADPH (in 50 mM HEPES, 200 mM NaCl, pH 7.5, temperature not specified in the publication); 0.031 mM for phosphonoacetaldehyde (in 50 mM HEPES, 200 mM NaCl, pH 7.5, temperature not specified in the publication)
kcat: 1.3 s-1 for phosphonoacetaldehyde (in 50 mM HEPES, 200 mM NaCl, pH 7.5, temperature not specified in the publication)
kcat/KM: 41 mM-1 s-1 for phosphonoacetaldehyde (in 50 mM HEPES, 200 mM NaCl, pH 7.5, temperature not specified in the publication)
pH optimum: 7 (phosphonoacetaldehyde reduction is more favorable under neutral conditions (optimal pH at 7.0)); 9 (2-hydroxyethylphosphonate oxidation is favored under basic conditions (optimal pH at 9.0))
Cloning: expressed in Escherichia coli BL21(DE3) cells as His6-tagged enzyme
Purification: Talon immobilized metal affinity chromatography and Superdex 200 gel filtration

Enzyme: EC 1.1.99.B6: phosphonoacetaldehyde reductase (acceptor).
Class: Oxidoreductases > Acting on the CH-OH group of donors > With unknown physiological acceptors
Synonyms: FomC
KEGG pathways: Biosynthesis of secondary metabolites; Phosphonate and phosphinate metabolism
Woodyer 2007, Protein: fomC (D2SNG2)
Woodyer 2007, Names used: FomC
Hidaka 1995, Protein: fomC (P96075) [Streptomyces wedmorensis, Streptomyces wedmorensis 144-91]
Shao 2008, Names used: FomC